Automatic matches of the figure's words to Homo sapiens gene names (unchecked): JUN, IL1B, TP53
Automatic matches of the figure's words to Mus musculus gene names (unchecked): Tcm, Pt, Jun

Caption: Schematic representation of the proposed mechanism in HHS against UC. Network pharmacology was used to analyze the crucial ingredients and key targets of HHS in the treatment of UC; molecular docking revealed that three candidate compounds could bind well with three candidate targets, respectively; cell experiments confirmed that candidate compound quercetin can alleviate inflammation in LPS-induced RAW264.7 cells by inhibiting inflammatory factors, phosphorylated c-Jun, as well as downregulating PI3K-Akt signaling pathway.
Paper: Network Pharmacology Prediction and Molecular Docking-Based Strategy to Discover the Potential Pharmacological Mechanism of Huai Hua San Against Ulcerative Colitis. Jiaqin Liu, et al. Drug Des Devel Ther. 2021;15:3255-3276. PMC8326529, F1
Pathway figure: Network Pharmacology Prediction and Molecular Docking-Based Strategy to Discover the Potential Pharmacological Mechanism of Huai Hua San Against Ulcerative Colitis
